EIF2 signaling pathway: Male 2-year baseline module
Hepatic transcript signatures predict atherosclerotic lesion burden prior to a 2-year high cholesterol, high fat diet challenge. Sobha Puppala, et al. PLoS One. 2022;17(8):e0271514. PMC9352111, F3

Green fill indicates genes positively correlated with lesion burden.

Candidate Mus musculus genes, from OCR of the figure and alias matching: cy, Gale, Ace, 106821731, Cm
